Organism: Homo sapiens
Source: CollecTRI2
Regulator class: other regulator or complex
Content: signed links from curated resources and from text mining of abstracts (ExTRI2); counts in brackets are statements of an increase or a decrease

Repressed targets (1):
- TYMS (thymidylate synthetase): GOA; PMID 12089154

Regulator: APBB2 (amyloid beta precursor protein binding family B member 2)
